Organism: Homo sapiens
Source: miRTarBase
Content: experimentally tested microRNA to target interactions; genes are those of the organism named

Repressed targets with strong evidence (1):
- NFIB (nuclear factor I B): Luciferase reporter assay, Western blotting, qRT-PCR (site AGGGACAUCUUCAGCGGUGUGACAGCA); PMID 35711020

Tested and not found to be a functional target (1):
- SLC7A5 (solute carrier family 7 member 5): Immunofluorescence, Luciferase reporter assay, qRT-PCR, Western blot, Immunoprecipitation; PMID 19892711

Weak evidence from HITS-CLIP, PMID 19536157 (12):
ATOSB, C1orf52, GPAT4, HLA-B, IFNGR2, MUC17, PTGS1, SAMD4A, SPRED3, TENM1, TRAF7, ZNF182

Weak evidence from HITS-CLIP, PMID 23313552 (2):
RUFY2, SMC1A

Weak evidence from HITS-CLIP, PMID 23824327 (7):
- ABRACL (ABRA C-terminal like)
- GCC1 (GRIP and coiled-coil domain containing 1)
- MYO1F (myosin IF)
- PYCR3 (pyrroline-5-carboxylate reductase 3)
- SERPINC1 (serpin family C member 1)
- SMS (spermine synthase)
- TRPM7 (transient receptor potential cation channel subfamily M member 7)

Weak evidence from HITS-CLIP, PMID 24906430 (2):
- HRK (harakiri, BCL2 interacting protein)
- RASSF4 (Ras association domain family member 4)

Weak evidence from PAR-CLIP, PMID 22100165 (1):
ZMAT3

Weak evidence from PAR-CLIP, PMID 22291592 (1):
- ZSCAN16 (zinc finger and SCAN domain containing 16)

Weak evidence from PAR-CLIP, PMID 23446348 (2):
H1-0, C9orf40

Weak evidence from PAR-CLIP, PMID 23592263 (4):
ACTB, HSP90AB1, PODXL, KIFC2

Weak evidence from PAR-CLIP, PMID 26701625 (5):
BSN, NFIC, PHB2, PTPA, SMCR8

Weak evidence from PAR-CLIP, PMID 27292025 (3):
- WASF2 (WASP family member 2)
- KIAA1755 (KIAA1755)
- CDK2AP1 (cyclin dependent kinase 2 associated protein 1)

microRNA: hsa-miR-626
